An enzyme

## Reaction
* UDP-alpha-D-galactose + alpha-L-fucosyl-(1->2)-D-galactosyl-R = UDP + alpha-D-galactosyl-(1->3)-[alpha-L-fucosyl(1->2)]-D-galactosyl-R (where R can be OH, an oligosaccharide or a glycoconjugate)

## Reactions in KEGG
* UDP-alpha-D-galactose + alpha-L-Fucosyl-1,2-beta-D-galactoside <=> UDP + alpha-D-Galactosyl-(1,3)-[alpha-L-fucosyl-(1,2)]-D-galactoside (R04548)
* UDP-D-galactose + IV2Fuc-nLc4Cer <=> UDP + Type II B antigen (R06029)
* UDP-D-galactose + IV2Fuc-Lc4Cer <=> UDP + Type IB glycolipid (R06168)
* UDP-D-galactose + VI2Fuc-nLc6 <=> UDP + G00083 (R06190)
* Globo-H + UDP-D-galactose <=> Globo-B + UDP (R13172)

## Substrates
* UDP-alpha-D-galactose; alpha-L-fucosyl-(1->2)-D-galactosyl-R

## Products
* UDP; alpha-D-galactosyl-(1->3)-[alpha-L-fucosyl(1->2)]-D-galactosyl-R

## Pathways
* Glycosphingolipid biosynthesis - lacto and neolacto series (map00601)
* Glycosphingolipid biosynthesis - globo and isoglobo series (map00603)
* Metabolic pathways (map01100)

This enzyme is fucosylgalactoside 3-alpha-galactosyltransferase.
EC 2.4.1.37
Class: Transferases > Glycosyltransferases > Hexosyltransferases
Systematic name: UDP-alpha-D-galactose:alpha-L-fucosyl-(1->2)-D-galactoside 3-alpha-D-galactosyltransferase
Also called: UDP-galactose:O-alpha-L-fucosyl(1->2)D-galactose alpha-D-galactosyltransferase; UDPgalactose:glycoprotein-alpha-L-fucosyl-(1,2)-D-galactose 3-alpha-D-galactosyltransferase; [blood group substance] alpha-galactosyltransferase; blood-group substance B-dependent galactosyltransferase; glycoprotein-fucosylgalactoside alpha-galactosyltransferase; histo-blood group B transferase; histo-blood substance B-dependent galactosyltransferase; UDP-galactose:alpha-L-fucosyl-1,2-D-galactoside 3-alpha-D-galactosyltransferase; UDP-galactose:alpha-L-fucosyl-(1->2)-D-galactoside 3-alpha-D-galactosyltransferase

## Comment
* Acts on blood group substance, and can use a number of 2-fucosyl-galactosides as acceptors.

## Orthologs
* histo-blood group ABO system transferase (ABO, K00709): human ABO

## History
* EC 2.4.1.37 created 1972, modified 1999, modified 2002

## References
* Race C et al. An alpha-d-galactosyltransferase associated with the blood-group B character. Biochem J 107:733-735 (1968) PMID:16742598
